Type: synthetic organic

Targets:
- beta-secretase 1 [BACE1] (inhibitor, inhibition, family selective; pIC50 8.3; human; PMID 26336937)
- beta-secretase 2 [BACE2] (inhibitor, inhibition, family selective; pIC50 8.3; human; PMID 26336937)

Ligand: NB-360